GMP biosynthesis in Vibrio vulnificus (strain CMCP6)

Class: Purine metabolism

Sub-pathway: GMP from XMP (L-Gln route)
Step 1 of 1: GMP synthase [glutamine-hydrolyzing], gene guaA (VV1_0418), UniProt Q8DF07, EC 6.3.5.2
  XMP + L-glutamine + ATP + H2O = GMP + L-glutamate + AMP + diphosphate + 2 H(+) [RHEA:11680]
  Evidence for the pathway: by sequence model
